Organism: Homo sapiens

Regulation collected from pathway and interaction resources:
Transcription factors without a cited paper, each regulates transcription of [this gene product]: STAT1 [KEGG, PAZAR, DoRothEA confidence A]
Binding partners, no direction known: CCDC85B [HPRD, SPIKE; PMID 16189514]; KRTAP4-12 [HPRD, SPIKE; PMID 16189514, 17145710]; MDFI [HPRD, HuRI, IntAct, SPIKE; PMID 16189514, 32296183, 17145710]; PLSCR1 [HPRD, SPIKE; PMID 16189514, 17145710]; SUFU [HINT, HPRD, HuRI, IntAct, SPIKE; PMID 31403225, 33961781, 16189514, 32296183, 17145710]

Intercellular roles and location: intracellular

Target: ZNF764
Identifier: Q96H86
Protein name: Zinc finger protein 764